Organism: Pseudomonas aeruginosa PAO1
Source: Abasy Atlas

Repressed targets (1):
- zwf (PA3183), glucose-6-phosphate 1-dehydrogenase: strong evidence

Regulon: hexR regulon
Regulator gene: PA3184, HTH-type transcriptional regulator
